Organism: Anaeromyxobacter dehalogenans (strain 2CP-C)

Sub-pathway: deamido-NAD(+) from nicotinate D-ribonucleotide
Step 1 of 1: Probable nicotinate-nucleotide adenylyltransferase, gene nadD (Adeh_2409), UniProt Q2IKJ8, EC 2.7.7.18
  nicotinate beta-D-ribonucleotide + ATP + H(+) = deamido-NAD(+) + diphosphate [RHEA:22860]
  Function: Catalyzes the reversible adenylation of nicotinate mononucleotide (NaMN) to nicotinic acid adenine dinucleotide (NaAD).
  Evidence for the pathway: by sequence model

Pathway: NAD(+) biosynthesis (cofactor biosynthesis) in Anaeromyxobacter dehalogenans (strain 2CP-C).
